Serine biosynthesis
Organism: Homo sapiens
Source: UniProt keyword, keyword

Members (3):
1. PHGDH, PSAT1, PSPH